Text mining of the figure suggests these Homo sapiens genes: TNF, CCL2, CXCL8, CXCL2, CCL5, CXCL3

Caption: Metabolic changes triggered by ischemic insult and possible evolutions of the injury with the crosstalk between chemokines. The pH decrease, provoked by ischemia, is the event turning on the process. The cell membrane is damaged and debris activates the classic complement pathway in the infarcted myocardium. ROS, adenosine, and complement activate mast cells to produce TNF and histamine, leading to leukocyte recruitment from the vessels. Depending on the presence or the absence of reperfusion, there is a different crosstalk between chemokines, aimed at restoring the balance. Dysregulated or exaggerated responses may actually lead to a progression of the disease (see text for details, chemokines in red).
Paper: Chemokines and Heart Disease: A Network Connecting Cardiovascular Biology to Immune and Autonomic Nervous Systems. Veronica Dusi, et al. Mediators Inflamm. 2016;2016:5902947. PMC4868905, Figure 2
Pathway figure: Metabolic changes triggered by ischemic insult and possible evolutions of the injury with the crosstalk between chemokines
